Equation: 2 Fe(III)-[cytochrome c553] + (R)-lactate = 2 Fe(II)-[cytochrome c553] + pyruvate + 2 H(+)
Left side:
- 2 x Fe(III)-[cytochrome c553]: GENERIC:10434; reactive part Fe(3+) (CHEBI:29034)
- (R)-lactate: CHEBI:16004; formula C3H5O3, charge -1; SMILES C[C@@H](O)C(=O)[O-]
Right side:
- 2 x Fe(II)-[cytochrome c553]: GENERIC:10433; reactive part Fe(2+) (CHEBI:29033)
- 2 x H(+) [hydron]: CHEBI:15378; formula H, charge 1; SMILES [H+]
- pyruvate: CHEBI:15361; formula C3H3O3, charge -1; SMILES CC(=O)C(=O)[O-]
Reaction SMILES (left to right): [Fe+3].[Fe+3].C[C@@H](O)C(=O)[O-]>>[Fe+2].[Fe+2].CC(=O)C(=O)[O-].[H+].[H+]
Status: approved, chemically balanced.

Literature: PMID:7275946

Enzyme classification: EC 1.1.2.5, D-lactate dehydrogenase (cytochrome c-553)
Gene Ontology function: GO:0047051 D-lactate dehydrogenase (cytochrome c-553) activity
Cross-references: MetaCyc 1.1.2.5-RXN; KEGG R00198
Rhea entry RHEA:16465.
